Subunit: ACSL4
Organism: Homo sapiens

Complexes listed under this subunit:
1. HT_SC_Cluster372: ACSL4, ACSL3, MINDY1, MINDY2 [Compleat]